Pathway: dimethylallyl diphosphate biosynthesis
Organism: Protochlamydia amoebophila (strain UWE25)

Class: Isoprenoid biosynthesis

Sub-pathway: dimethylallyl diphosphate from (2E)-4-hydroxy-3-methylbutenyl diphosphate
Step 1 of 1: 4-hydroxy-3-methylbut-2-enyl diphosphate reductase, gene ispH (pc1078), UniProt Q6MC97, EC 1.17.7.4
  isopentenyl diphosphate + 2 oxidized [2Fe-2S]-[ferredoxin] + H2O = (2E)-4-hydroxy-3-methylbut-2-enyl diphosphate + 2 reduced [2Fe-2S]-[ferredoxin] + 2 H(+) [RHEA:24488]
  dimethylallyl diphosphate + 2 oxidized [2Fe-2S]-[ferredoxin] + H2O = (2E)-4-hydroxy-3-methylbut-2-enyl diphosphate + 2 reduced [2Fe-2S]-[ferredoxin] + 2 H(+) [RHEA:24825]
  Cofactors: [4Fe-4S] cluster
  Evidence for the pathway: by sequence model
